Relations of Homo sapiens CLCN1 in Comparative Toxicogenomics Database, through Pathway Commons
Pathway Commons computed the links between genes from records about chemicals. Many just mean that two genes share a chemical or a treatment in the cited papers.

CLCN1 has its expression controlled by INS [PMID 28628672].
CLCN1 is affected by 3-isobutyl-1-methyl-7H-xanthine [PMID 28628672]; CGP 52608 [PMID 28238834]; CPP [PMID 10217531, 10953042, 11408615, 12130677, 12890704]; aristolochic acid A [PMID 33212167]; atrazine [PMID 22378314]; benzo[a]pyrene [PMID 27901495]; bisphenol A [PMID 28628672, 31601247]; calcitriol [PMID 21592394]; dexamethasone [PMID 28628672]; disodium selenite [PMID 18175754]; fulvestrant [PMID 31601247]; indometacin [PMID 28628672]; silicon dioxide [PMID 34973136]; testosterone [PMID 21592394].
CLCN1 is in a complex with RORA.